Pathway figure: Nucleotide excision repair (NER) pathway
Paper: Hidden Treasures in “Ancient” Microarrays: Gene-Expression Portrays Biology and Potential Resistance Pathways of Major Lung Cancer Subtypes and Normal Tissue. Konstantinos Kerkentzes, et al. Front Oncol. 2014;4:251. PMC4178426, F7

Caption: Nucleotide excision repair (NER) pathway. Genes belonging to all the principal DNA repair systems were predominantly overexpressed in tumors. The NER is the most analyzed pathway related to cisplatin resistance. In normal lung tissue (Normal), only one DNA repair gene was overexpressed, the XPC. In the COID, SCLC, SQ, and MESO tumors, an array of genes was overexpressed. Key genes of the whole repair process were overexpressed. In the SQ, 25 NER genes were differentially expressed, and only four were downregulated, the CUL4, XPD, ERCC2, and ERCC8. The most heterogeneous tumor group, AD, had the least NER genes overexpressed. Red indicates significantly overexpression, dark green significant downregulation, and light green no differential expression. COID, carcinoids; AD, adenocarcinoma; SCLC, small-cell lung cancer; SQ, Squamous cell lung cancer; MESO, mesothelioma.
